MNXR106284: Mitochondrial Carrier (MC)

Reaction: PMF (MNXM01) [side 1] + L-histidine (MNXM1107769) [side 1] + L-ornithine (MNXM741175) [side 2] = PMF (MNXM01) [side 2] + L-histidine (MNXM1107769) [side 2] + L-ornithine (MNXM741175) [side 1]
Mass and charge balanced. Transport between compartments.
Compounds:
- PMF (MNXM01; mnx:PMF), H, charge 1, SMILES [H+]
- L-histidine (MNXM1107769; chebi:57595), C6H9N3O2, charge 0, SMILES [NH3+][C@@H](CC1=CNC=N1)C(=O)[O-]
- L-ornithine (MNXM741175; chebi:46911), C5H13N2O2, charge 1, SMILES [NH3+]CCC[C@H]([NH3+])C(=O)[O-]
EC numbers: 2.A.29.19.1

The same reaction in each source database:
- BiGG r2405 (Mitochondrial Carrier (MC)): Ornithine [cytosol] + H+ [mitochondrion] + L-Histidine [mitochondrion] = H+ [cytosol] + L-Histidine [cytosol] + Ornithine [mitochondrion]
- Rhea 70815: L-histidine(in) + L-ornithine(out) + H(+)(in) = L-histidine(out) + L-ornithine(in) + H(+)(out)
- VMH r2405: h [cytosol] + Ornithine [mitochondrion] + L-histidine [cytosol] => h [mitochondrion] + Ornithine [cytosol] + L-histidine [mitochondrion]
